Curated chemical-gene interactions, Comparative Toxicogenomics Database
Organism: Poeciliopsis lucida

Effects on cell and tissue processes:
- the compound results in decreased cell growth, in Liver, Cell Line, Tumor (PMID 30716354)

Compound: beauvericin (MeSH C004456)
